Possible Homo sapiens genes, matched automatically to the figure's text: KRT8, HLA-DRB1, HLA-DQA1, KRT18, LYN, CD44, CD74, HLA-DQB1, GHR, BIRC3, HLA-DRA, IRF7, HLA-DPB1, ETS1, EPHA2, FGFR1, CD14, CAV1, FOS, IRF1, ICAM1

Caption: Interaction network of proteins encoded by the 22 most changed DEGs belonging to “defense response to other organism”, “defense response”, “defense response to virus”, “cytokine secretion”, “cytokine production” and “cytokine-mediated signaling pathway” GO BP terms. The network was generated using STRING software. The network nodes represent the structures of proteins encoded by the genes of interest. Empty nodes indicate proteins with an unknown 3D structure.
Paper: Expression Profile of New Gene Markers and Signaling Pathways Involved in Immunological Processes in Human Cumulus-Oophorus Cells. Błażej Chermuła, et al. Genes (Basel). 2021 Sep;12(9):1369. PMC8472231, F6
Pathway figure: Expression Profile of New Gene Markers and Signaling Pathways Involved in Immunological Processes in Human Cumulus-Oophorus Cells
